iCstr1115FB23 (BioModels MODEL2304270002): Reactions with no subsystem (part 3 of 8)
Organism: Corynebacterium striatum
1047 reactions and 419 genes.

- 5-amino-1-(5-phospho-D-ribosyl)imidazole + H2O -> 4-Amino-5-hydroxymethyl-2-methylpyrimidine + Glycolaldehyde + 0.5 O2 + Phosphate + H+ in the default. 4 amino 5 hydroxymethyl 2 methylpyrimidine synthetase, encoded by thiC [I6I72_12130]. MetaNetX MNXR95633.
- 4-Amino-5-hydroxymethyl-2-methylpyrimidine + ATP -> 4-Amino-2-methyl-5-phosphomethylpyrimidine + ADP + 2 H+ in the default. Hydroxymethylpyrimidine kinase (ATP) (EC 2.7.1.49), encoded by pdxY [I6I72_10970] or thiD [I6I72_00325]. MetaNetX MNXR143164.
- 4-Amino-2-methyl-5-phosphomethylpyrimidine + ATP + H+ -> 2-Methyl-4-amino-5-hydroxymethylpyrimidine diphosphate + ADP in the default. Phosphomethylpyrimidine kinase (EC 2.7.4.7), encoded by thiD [I6I72_00325]. MetaNetX MNXR143305.
- 2-Methyl-4-amino-5-hydroxymethylpyrimidine diphosphate + H2O -> 4-Amino-2-methyl-5-phosphomethylpyrimidine + 2 H+ + Phosphate in the default. 2-Methyl-4-amino-5-hydroxymethylpyrimidine diphosphatase, encoded by I6I72_RS07335 [I6I72_07335]. MetaNetX MNXR142616.
- 5-amino-1-(5-phospho-D-ribosyl)imidazole + CO2 <-> 5-amino-1-(5-phospho-D-ribosyl)imidazole-4-carboxylate + 2 H+ in the default. Phosphoribosylaminoimidazole carboxylase (EC 4.1.1.21), encoded by purE [I6I72_03900] or (purE [I6I72_03900] and I6I72_RS03905 [I6I72_03905]). Rhea 10792, 10793; MetaNetX MNXR95646.
- 5-amino-1-(5-phospho-D-ribosyl)imidazole + H2O + NAD+ -> 4-Amino-2-methyl-5-phosphomethylpyrimidine + 2 Formate + 5 H+ + NADH in the default. 4-amino-2-methyl-5-phosphomethylpyrimidine synthetase, encoded by thiC [I6I72_12130]. MetaNetX MNXR142626.
- ATP + CoA + Formate <-> AMP + Formyl-CoA(4-) + Diphosphate in the default. FORMCOAL, no gene assigned. MetaNetX MNXR99618.
- Formate (for_c) -> Formate (for_e) in the default. Formate transport via diffusion, encoded by I6I72_RS04750 [I6I72_04750]. Rhea 29679, 29680; MetaNetX MNXR99620.
- Formate (for_e) + H+ (h_e) -> Formate (for_c) + H+ (h_c) in the default. Formate transport in via proton symport, encoded by I6I72_RS04750 [I6I72_04750]. MetaNetX MNXR99621.
- Formate (for_e) <-> Formate (for_p) in the default. Formate transport via diffusion (extracellular to periplasm), no gene assigned. Rhea 29679, 29680; MetaNetX MNXR99620.
- Formate + 2 H+ + Ubiquinone-8 -> CO2 + H+ + Ubiquinol-8 in the default. Formate dehydrogenase (quinone-8) (periplasm), encoded by I6I72_RS01990 [I6I72_01990] or fdnG [I6I72_01995] or (I6I72_RS01990 [I6I72_01990] and fdnG [I6I72_01995]). Rhea 29075, 29076; MetaNetX MNXR99478.
- Formate + 2 H+ + Ubiquinone-8 -> CO2 + H+ + Ubiquinol-8 in the default. Formate dehydrogenase (quinone-8) (periplasm) (EC 1.2.2.1), encoded by I6I72_RS01990 [I6I72_01990] and fdnG [I6I72_01995]. MetaNetX MNXR99479.
- H2O + Leucylleucine <-> 2 L-Leucine in the default. Hydrolysis of Leucylleucine in the small intestine for cellular uptake (EC 3.4.13), encoded by I6I72_RS11485 [I6I72_11485]. MetaNetX MNXR101050.
- L-Leucine (leu__L_p) + Sodium (na1_p) <-> L-Leucine (leu__L_c) + Sodium (na1_c) in the default. L-leucine transport in via sodium symport, no gene assigned. Rhea 29263, 29264; MetaNetX MNXR101056.
- H2O + L-Threonine O-3-phosphate <-> Phosphate + L-Threonine in the default. Phospho-threonine phosphatase, no gene assigned.
- H+ (h_p) + L-Threonine (thr__L_c) -> H+ (h_c) + L-Threonine (thr__L_p) in the default. L-threonine efflux transport via proton antiport (periplasm), encoded by I6I72_RS10725 [I6I72_10725] or I6I72_RS06630 [I6I72_06630] or I6I72_RS04475 [I6I72_04475]. Rhea 28995, 28996; MetaNetX MNXR104851.
- ATP + H2O + L-Threonine -> ADP + H+ + Phosphate + L-Threonine in the default. L-threonine transport via ABC system (periplasm), encoded by I6I72_RS12860 [I6I72_12860]. MetaNetX MNXR104849.
- 5-Dehydro-D-gluconate (5dglcn_e) <-> 5-Dehydro-D-gluconate (5dglcn_c) in the default. 5-Dehydro-D-gluconate transport (transport mechanism unknown - evidence from biolog data), no gene assigned.
- 5-Dehydro-D-gluconate (5dglcn_e) <-> 5-Dehydro-D-gluconate (5dglcn_p) in the default. 5-Dehydro-D-gluconate transport via diffusion (extracellular to periplasm), no gene assigned. MetaNetX MNXR95067.
- 5-Dehydro-D-gluconate (5dglcn_p) + H+ (h_p) -> 5-Dehydro-D-gluconate (5dglcn_c) + H+ (h_c) in the default. 5-Dehydro-D-gluconate transport via proton symport, reversible (periplasm), encoded by I6I72_RS03715 [I6I72_03715]. Rhea 28819, 28820; MetaNetX MNXR95066.
- 6 acetylthiohexanoic acid + H+ -> 6 acetylthiohexanoic acid in the default. 6 acetylthiohexanoic acid transport via diffusion  extracellular to periplasm, no gene assigned.
- 6 acetylthiohexanoic acid + ATP + CoA + H+ + H+ -> 6 Acetylthiohexanoyl CoA + AMP + Diphosphate in the default. Fatty acid  CoA ligase  6 acetylthiohexanoate transport via vectoral Co A coupling, no gene assigned.
- 6 Acetylthiohexanoyl CoA + FAD <-> 6 acetylthiohex 2 enoyl CoA + FADH2 + 2 H+ in the default. Acyl CoA dehydrogenase  6 acetylthiohexanoyl CoA, no gene assigned.
- 6 acetylthiohex 2 enoyl CoA + H2O <-> 3 Hydroxy 6 acetylthiohexanoyl CoA in the default. 3 hydroxyacyl CoA dehydratase  3 hydroxy 6 acetylthiohexanoyl CoA, encoded by I6I72_RS02450 [I6I72_02450].
- 3 Hydroxy 6 acetylthiohexanoyl CoA + NAD+ -> 3 Oxo 6 acetylthiohexanoyl CoA + H+ + NADH in the default. 3 hydroxyacyl CoA dehydrogenase  3 oxo 6acetylthiohexanoyl CoA, encoded by I6I72_RS02425 [I6I72_02425].
- 3 Oxo 6 acetylthiohexanoyl CoA + CoA -> 4 Acetylthiobutanoyl CoA + Acetyl-CoA in the default. Acetyl CoA C acyltransferase  3 oxo 6 acetylthiohexanoyl CoA, no gene assigned.
- 4 Acetylthiobutanoyl CoA + FAD <-> 4 acetylthiobut 2 enoyl CoA + FADH2 + 2 H+ in the default. Acyl CoA dehydrogenase  4 acetylthiobutanoyl CoA, no gene assigned.
- 4 acetylthiobut 2 enoyl CoA + H2O <-> 3 Hydroxy 4 acetylthiobutanyl CoA in the default. 3 hydroxyacyl CoA dehydratase  3 hydroxy 4 acetylthiobutanoyl CoA, encoded by I6I72_RS02450 [I6I72_02450].
- 3 Hydroxy 4 acetylthiobutanyl CoA + H2O + H+ -> 3 Hydroxy 4 acetylthiobutanoic acid + CoA in the default. 3 Hydroxy 4 Acetylthiobutanoyl CoA Hydrolase, encoded by I6I72_RS13045 [I6I72_13045].
- 3 Hydroxy 4 acetylthiobutanoic acid (3h4atb_p) <-> 3 Hydroxy 4 acetylthiobutanoic acid (3h4atb_c) in the default. S 3 Hydroxyacetylthio acid transport diffusion C40   periplasm, no gene assigned.
- 4-aminobenzoate-glutamate (abg4_e) + H+ (h_e) -> 4-aminobenzoate-glutamate (abg4_c) + H+ (h_c) in the default. ABG4t2, encoded by I6I72_RS03130 [I6I72_03130] or I6I72_RS13430 [I6I72_13430].
- 4-Aminobutanoate (4abut_e) + H+ (h_e) -> 4-Aminobutanoate (4abut_c) + H+ (h_c) in the default. 4 aminobutyrate reversible transport in via proton symport, encoded by I6I72_RS01880 [I6I72_01880]. Rhea 28915, 28916; MetaNetX MNXR94994.
- 4-Aminobutanoate (4abut_e) <-> 4-Aminobutanoate (4abut_p) in the default. 4-aminobutyrate transport via diffusion (extracellular to periplasm), no gene assigned. Rhea 35035, 35036; MetaNetX MNXR94993.
- 4-Aminobutanoate + ATP + H2O -> 4-Aminobutanoate + ADP + H+ + Phosphate in the default. GABA transport via ABC system  periplasm, encoded by I6I72_RS12860 [I6I72_12860].
- 4-Aminobutanoate (4abut_p) + H+ (h_p) -> 4-Aminobutanoate (4abut_c) + H+ (h_c) in the default. 4-aminobutyrate transport in via proton symport (periplasm), encoded by I6I72_RS01870 [I6I72_01870]. Rhea 28915, 28916; MetaNetX MNXR94994.
- Acetoacetate (acac_e) <-> Acetoacetate (acac_c) in the default. Acetoacetate transport (transport mechanism unknown - evidence from biolog data), no gene assigned.
- N-Acetyl-D-glucosamine + Phosphoenolpyruvate -> N-Acetyl-D-glucosamine 6-phosphate + Pyruvate in the default. N-Acetyl-D-glucosamine transport via PEP:Pyr PTS, encoded by I6I72_RS09045 [I6I72_09045] or (I6I72_RS12560 [I6I72_12560] and ptsP [I6I72_12575]). MetaNetX MNXR95253.
- N-Acetyl-D-glucosamine (acgam_e) <-> N-Acetyl-D-glucosamine (acgam_p) in the default. N-Acetyl-D-glucosamine transport via diffusion (extracellular to periplasm), no gene assigned. MetaNetX MNXR95252.
- N-Acetyl-D-glucosamine + Phosphoenolpyruvate -> N-Acetyl-D-glucosamine 6-phosphate + Pyruvate in the default. N-Acetyl-D-glucosamine transport via PEP:Pyr PTS  (periplasm), encoded by nagE [I6I72_05665]. MetaNetX MNXR95253.
- N-Acetyl-L-glutamate (acglu_c) <-> N-Acetyl-L-glutamate (acglu_e) in the default. Transport of N-Acetyl-L-Glutamate, Diffusion, no gene assigned.
- Diacetyl + NADH + H+ -> R Acetoin + NAD+ in the default. ACTD_1, encoded by fabG [I6I72_10525].
- R Acetoin + CoA + NAD+ -> Acetaldehyde + Acetyl-CoA + H+ + NADH in the default. Acetoin dehydrogenase, encoded by I6I72_RS02415 [I6I72_02415]. MetaNetX MNXR95420.
- R Acetoin + ATP + H2O -> R Acetoin + ADP + H+ + Phosphate in the default. Acetoin efflux  via ABC system, encoded by I6I72_RS08245 [I6I72_08245] and I6I72_RS09755 [I6I72_09755] and I6I72_RS04430 [I6I72_04430]. MetaNetX MNXR95425.
- R Acetoin + ATP + H2O -> R Acetoin + ADP + H+ + Phosphate in the default. Acetoin transport via ABC system, encoded by I6I72_RS04430 [I6I72_04430] or (I6I72_RS08245 [I6I72_08245] and I6I72_RS09755 [I6I72_09755] and I6I72_RS04430 [I6I72_04430]). MetaNetX MNXR95424.
- R R 2 3 Butanediol + NAD+ <-> R Acetoin + H+ + NADH in the default. R R  butanediol dehydrogenase (EC 1.1.1.4), encoded by I6I72_RS05500 [I6I72_05500]. MetaNetX MNXR96327.
- Acetate (ac_e) <-> Acetate (ac_p) in the default. Acetate transport via diffusion (extracellular to periplasm), no gene assigned. Rhea 27814, 27815; MetaNetX MNXR95431.
- Acetate (ac_p) + H+ (h_p) -> Acetate (ac_c) + H+ (h_c) in the default. Acetate reversible transport via proton symport (periplasm), encoded by I6I72_RS02985 [I6I72_02985]. MetaNetX MNXR95429.
- Acetate (ac_p) + Sodium (na1_p) -> Acetate (ac_c) + Sodium (na1_c) in the default. Na+/Acetate symport (periplasm), encoded by I6I72_RS02985 [I6I72_02985]. MetaNetX MNXR95430.
- ADPribose + H2O -> AMP + Alpha-D-Ribose 5-phosphate + 2 H+ in the default. ADPribose diphosphatase, encoded by I6I72_RS13545 [I6I72_13545].
- ATP + Alpha-D-Ribose 5-phosphate <-> AMP + H+ + 5-Phospho-alpha-D-ribose 1-diphosphate in the default. Phosphoribosylpyrophosphate synthetase (EC 2.7.6.1), encoded by I6I72_RS02335 [I6I72_02335]. MetaNetX MNXR103215.
- H+ + Nicotinate + 5-Phospho-alpha-D-ribose 1-diphosphate <-> Nicotinate D-ribonucleotide + Diphosphate in the default. NAPRTase (rev) (EC 2.4.2.11), encoded by I6I72_RS09870 [I6I72_09870]. Rhea 13393, 13394; MetaNetX MNXR101910.
- H2O + Alpha-D-Ribose 5-phosphate -> Phosphate + D-Ribose in the default. Ribose 5-phosphate phosphatase, encoded by I6I72_RS08455 [I6I72_08455] or I6I72_RS00485 [I6I72_00485] or I6I72_RS11180 [I6I72_11180]. MetaNetX MNXR103410.
- ATP + D-Ribose -> ADP + H+ + Alpha-D-Ribose 5-phosphate in the default. Ribokinase (EC 2.7.1.15), encoded by rbsK1 [I6I72_12830] or I6I72_RS03755 [I6I72_03755]. MetaNetX MNXR103431.
- Alpha-D-Ribose 5-phosphate <-> D-Ribulose 5-phosphate in the default. Ribose-5-phosphate isomerase (EC 5.3.1.6), encoded by I6I72_RS10365 [I6I72_10365]. MetaNetX MNXR104084.
- Alpha-D-Ribose 5-phosphate + D-Xylulose 5-phosphate <-> Glyceraldehyde 3-phosphate + Sedoheptulose 7-phosphate in the default. Transketolase (EC 2.2.1.1), encoded by tkt [I6I72_00685]. MetaNetX MNXR104868.
- ATP + H2O + D-Ribose -> ADP + H+ + Phosphate + D-Ribose in the default. D ribose transport out via ABC system, encoded by I6I72_RS10015 [I6I72_10015] and uriR [I6I72_12835]. Rhea 29903, 29904; MetaNetX MNXR104035.
- ATP + H2O + D-Ribose -> ADP + H+ + Phosphate + D-Ribose in the default. D-ribose transport via ABC system (EC 3.6.3.17), encoded by I6I72_RS10010 [I6I72_10010] or I6I72_RS03935 [I6I72_03935] or (I6I72_RS10010 [I6I72_10010] and I6I72_RS10015 [I6I72_10015]) or (I6I72_RS10015 [I6I72_10015] and uriR [I6I72_12835]) or (I6I72_RS03940 [I6I72_03940] and I6I72_RS03950 [I6I72_03950] and I6I72_RS03945 [I6I72_03945]). Rhea 29903, 29904; MetaNetX MNXR104034.
- D-Ribose (rib__D_e) <-> D-Ribose (rib__D_p) in the default. Ribose transport via diffusion (extracellular to periplasm), no gene assigned. MetaNetX MNXR104036.
- ATP + H2O + D-Ribose -> ADP + H+ + Phosphate + D-Ribose in the default. D-ribose transport via ABC system (periplasm) (EC 3.6.3.17), encoded by I6I72_RS10015 [I6I72_10015] or uriR [I6I72_12835] or I6I72_RS02540 [I6I72_02540]. Rhea 29903, 29904; MetaNetX MNXR104034.
- Ala-Gln + ATP + H2O -> ADP + Ala-Gln + H+ + Phosphate in the default. Dipeptide transport via ABC system ala-gln, encoded by I6I72_RS10520 [I6I72_10520].
- L-alanylglycine + ATP + H2O -> ADP + L-alanylglycine + H+ + Phosphate in the default. Dipeptide transport via ABC system ala-gly, encoded by I6I72_RS10520 [I6I72_10520].
- L alaninylhistidine (alahis_e) <-> L alaninylhistidine (alahis_p) in the default. L Alaninylhistidine transport via diffusion  extracellular to periplasm, no gene assigned.
- L alaninylhistidine + ATP + H2O -> ADP + L alaninylhistidine + H+ + Phosphate in the default. L Alaninylhistidine  Ala His  transport via ABC system  periplasm, encoded by (I6I72_RS10795 [I6I72_10795] and I6I72_RS10800 [I6I72_10800]) or (I6I72_RS10795 [I6I72_10795] and I6I72_RS10800 [I6I72_10800] and I6I72_RS10805 [I6I72_10805]).
- L alaninylhistidine + H2O -> L-Alanine + L-Histidine in the default. Aminopeptidase  Ala His, encoded by I6I72_RS11485 [I6I72_11485].
- Ala-His + ATP + H2O -> ADP + Ala-His + H+ + Phosphate in the default. Dipeptide transport via ABC system ala-his, encoded by I6I72_RS10520 [I6I72_10520].
- Ala-Leu + ATP + H2O -> ADP + Ala-Leu + H+ + Phosphate in the default. Dipeptide transport via ABC system ala-leu, encoded by I6I72_RS10520 [I6I72_10520].
- Ala-Leu + H2O -> L-Alanine + L-Leucine in the default. Aminopeptidase  Ala Leu, encoded by I6I72_RS11485 [I6I72_11485].
- Ala-Leu <-> L alaninylleucine in the default. L Alaninylleucine transport via diffusion  extracellular to periplasm, no gene assigned.
- L alaninylleucine + ATP + H2O -> ADP + Ala-Leu + H+ + Phosphate in the default. L Alaninylleucine  Ala Leu  transport via ABC system  periplasm, encoded by (I6I72_RS10795 [I6I72_10795] and I6I72_RS10800 [I6I72_10800]) or (I6I72_RS10795 [I6I72_10795] and I6I72_RS10800 [I6I72_10800] and I6I72_RS10805 [I6I72_10805]).
- L alaninylthreonine (ala_L_Thr__L_e) <-> L alaninylthreonine (ala_L_Thr__L_p) in the default. L Alaninylthreonine transport via diffusion  extracellular to periplasm, no gene assigned.
- L alaninylthreonine + ATP + H2O -> ADP + L alaninylthreonine + H+ + Phosphate in the default. L Alaninylthreonine  Ala thr  transport via ABC system  periplasm, encoded by (I6I72_RS10795 [I6I72_10795] and I6I72_RS10800 [I6I72_10800]) or (I6I72_RS10795 [I6I72_10795] and I6I72_RS10800 [I6I72_10800] and I6I72_RS10805 [I6I72_10805]).
- L alaninylthreonine + H2O -> L-Alanine + L-Threonine in the default. Aminopeptidase  Ala Thr, encoded by I6I72_RS11485 [I6I72_11485].
- Ala-L-Thr-L + ATP + H2O -> ADP + Ala-L-Thr-L + H+ + Phosphate in the default. Dipeptide transport via ABC system ala-thr, encoded by I6I72_RS10520 [I6I72_10520].
- L alaninyltryptophan (alatrp_e) <-> L alaninyltryptophan (alatrp_p) in the default. L Alaninyltryptophan transport via diffusion  extracellular to periplasm, no gene assigned.
- L alaninyltryptophan + ATP + H2O -> ADP + L alaninyltryptophan + H+ + Phosphate in the default. L Alaninyltryptophan  Ala Trp  transport via ABC system  periplasm, encoded by (I6I72_RS10795 [I6I72_10795] and I6I72_RS10800 [I6I72_10800]) or (I6I72_RS10795 [I6I72_10795] and I6I72_RS10800 [I6I72_10800] and I6I72_RS10805 [I6I72_10805]).
- L alaninyltryptophan + H2O -> L-Alanine + L-Tryptophan in the default. Aminopeptidase  Ala Trp, encoded by I6I72_RS11485 [I6I72_11485].
- L-Alanine + ATP + H2O -> ADP + L-Alanine + H+ + Phosphate in the default. L-alanine transport via ABC system, encoded by I6I72_RS12860 [I6I72_12860] or I6I72_RS13285 [I6I72_13285] or I6I72_RS13280 [I6I72_13280]. MetaNetX MNXR95703.
- L-Alanine (ala__L_e) + H+ (h_e) -> L-Alanine (ala__L_c) + H+ (h_c) in the default. L alanine reversible transport via proton symport, encoded by I6I72_RS10180 [I6I72_10180] or I6I72_RS11985 [I6I72_11985]. Rhea 29443, 29444; MetaNetX MNXR95704.
- L-Alanine (ala__L_e) + Sodium (na1_e) -> L-Alanine (ala__L_c) + Sodium (na1_c) in the default. Alanine-Sodium symporter, encoded by I6I72_RS09770 [I6I72_09770] or I6I72_RS11985 [I6I72_11985]. Rhea 29283, 29284; MetaNetX MNXR95692.
- L-Lactaldehyde + NAD+ <-> H+ + Methylglyoxal + NADH in the default. Alcohol dehydrogenase (L-lactaldehyde) (EC 1.1.1.21, 1.1.1.6, 1.1.1.78), no gene assigned. KEGG R02531, R10715; MetaNetX MNXR95715.
- H2O + Indole 3 acetaldehyde + NADP+ -> 2 H+ + Indole 3 acetate + NADPH in the default. Aldehyde dehydrogenase  indole 3 acetaldehyde  NADP (EC 1.2.1.5), encoded by I6I72_RS07485 [I6I72_07485] or exaC [I6I72_08920]. MetaNetX MNXR95746.
- H+ (h_p) + Indole 3 acetate (ind3ac_c) -> H+ (h_c) + Indole 3 acetate (ind3ac_p) in the default. Indole 3 acetic acid export  periplasm, no gene assigned.
- Indole 3 acetate (ind3ac_p) <-> Indole 3 acetate (ind3ac_e) in the default. Indole 3 acetate transport  exterior, no gene assigned.
- Allantoate + 2 H2O + 2 H+ -> CO2 + 2 Ammonium + (-)-Ureidoglycolate in the default. Allantoate amidohydrolase (EC 3.5.3.9), encoded by I6I72_RS03625 [I6I72_03625]. Rhea 32279, 32280; MetaNetX MNXR95768.
- Allantoate + H2O <-> (-)-Ureidoglycolate + Urea in the default. ATAH_1, no gene assigned.
- Urea (urea_e) <-> Urea (urea_c) in the default. Urea transport via facilitate diffusion, no gene assigned. Rhea 32799, 32800; MetaNetX MNXR105156.
- Acetol cytosol + H+ + NADH -> (R)-Propane-1,2-diol + NAD+ in the default. Aldose reductase (acetol), no gene assigned. MetaNetX MNXR95790.
- (R)-Propane-1,2-diol -> H2O + Propanal in the default. R Propane 1 2 diol dehydratase, no gene assigned. MetaNetX MNXR94682.
- H2O + NADP+ + Propanal -> 2 H+ + NADPH + Propionate (n-C3:0) in the default. Aldehyde dehydrogenase (propanal, NADP), encoded by exaC [I6I72_08920]. MetaNetX MNXR95754.
- ATP + CoA + Propionate (n-C3:0) -> AMP + Propanoyl-CoA + Diphosphate in the default. Acetyl-CoA synthase (propionate) (EC 6.2.1.17), encoded by I6I72_RS02440 [I6I72_02440]. MetaNetX MNXR95222.
- ADP + Propanoyl phosphate <-> ATP + Propionate (n-C3:0) in the default. Propionate kinase (EC 2.7.2.15), encoded by I6I72_RS09055 [I6I72_09055] or otsB [I6I72_09435]. MetaNetX MNXR95897.
- AMP + H2O -> Adenine + Alpha-D-Ribose 5-phosphate in the default. AMP nucleosidase (EC 3.2.2.4), encoded by amn [I6I72_06740]. MetaNetX MNXR95827.
- N-Acetyl-D-glucosamine(anhydrous)N-Acetylmuramic acid (anhgm_e) <-> N-Acetyl-D-glucosamine(anhydrous)N-Acetylmuramic acid (anhgm_p) in the default. GlcNAc-anhMurNAc transport via diffusion (extracellular to periplasm), no gene assigned. MetaNetX MNXR95839.
- 2 ATP + H+ -> P1,P4-Bis(5'-adenosyl) tetraphosphate + Diphosphate in the default. Ap4A synthetase (EC 2.7.7), encoded by lysS [I6I72_09310] or I6I72_RS08040 [I6I72_08040]. Rhea 34935, 34936; MetaNetX MNXR95858.
- Arbutin 6-phosphate (arbt6p_e) <-> Arbutin 6-phosphate (arbt6p_c) in the default. ARBT6Pt, no gene assigned.
- Arbutin + Phosphoenolpyruvate -> Arbutin 6-phosphate + Pyruvate in the default. Arbutin transport via PEPPyr PTS, encoded by I6I72_RS12560 [I6I72_12560] and ptsP [I6I72_12575]. Rhea 34943, 34944; MetaNetX MNXR95932.
- L-Arginine + ATP + H2O -> ADP + L-Arginine + H+ + Phosphate in the default. L-arginine transport via ABC system (EC 3.6.3.21), encoded by I6I72_RS12860 [I6I72_12860] or I6I72_RS13285 [I6I72_13285] or I6I72_RS13280 [I6I72_13280] or (I6I72_RS12485 [I6I72_12485] and I6I72_RS13280 [I6I72_13280]) or (I6I72_RS13285 [I6I72_13285] and I6I72_RS13280 [I6I72_13280]). Rhea 29879, 29880; MetaNetX MNXR95952.
- L-Arginine + Ornithine <-> L-Arginine + L-Ornithine in the default. Arginine/ornithine antiporter (periplasm), encoded by I6I72_RS02275 [I6I72_02275]. Rhea 34991, 34992; MetaNetX MNXR95946.
- L-Arginine <-> D-Arginine in the default. Arginine racemase, no gene assigned.
- D-Arginine + FAD + H2O -> 2-Oxoarginine + FADH2 + Ammonium + 2 H+ in the default. D Amino acid dehydrogenase  arg D, encoded by I6I72_RS12715 [I6I72_12715].
- L-Arginine (arg__L_e) <-> L-Arginine (arg__L_c) in the default. ARGtiDF, encoded by I6I72_RS03565 [I6I72_03565]. Rhea 32143, 32144; MetaNetX MNXR95951.
- ATP + H2O + L-Ornithine -> ADP + H+ + Ornithine + Phosphate in the default. Ornithine transport via ABC system (periplasm) (EC 3.6.3.21), encoded by I6I72_RS13280 [I6I72_13280]. Rhea 29883, 29884; MetaNetX MNXR102222.
- Carbamoyl phosphate + Ornithine <-> L-Citrulline + H+ + Phosphate in the default. Ornithine carbamoyltransferase, encoded by argF [I6I72_13420].
- L-Citrulline + H+ + Phosphate -> Carbamoyl phosphate + Ornithine in the default. Ornithine carbamoyltransferase  catabolic, encoded by argF [I6I72_13420].
- NADH + O2 + Ornithine -> H2O + N5 hydroxyL ornithine + NAD+ in the default. L ornithine 5 monooxygenase, encoded by I6I72_RS06985 [I6I72_06985].
- Ornithine -> D-Ornithine in the default. ORNR, no gene assigned.
- FAD + H2O + D-Ornithine -> 5-Amino-2-oxopentanoate + FADH2 + Ammonium + 2 H+ in the default. D Amino acid dehydrogenase  orn D, encoded by I6I72_RS12715 [I6I72_12715].
- 5-Amino-2-oxopentanoate <-> 1-Pyrroline-2-carboxylate + H2O + H+ in the default. 1 Pyrroline 2 carboxylate cyclation, spontaneous (no gene).
- 1-Pyrroline-2-carboxylate + 2 H+ + NADPH -> NADP+ + L-Proline in the default. Delta1 piperideine 2 carboxylate reductase, no gene assigned.
- L-Proline <-> D-Proline in the default. PROR, no gene assigned.
- FAD + D-Proline -> 1-Pyrroline-2-carboxylate + FADH2 + 3 H+ in the default. D Amino acid dehydrogenase  pro D, encoded by I6I72_RS12715 [I6I72_12715].
- Ornithine <-> in the default. Ornithine transport via diffusion, encoded by I6I72_RS03565 [I6I72_03565]. MetaNetX MNXR102223.
- L-Arginine (arg__L_e) <-> L-Arginine (arg__L_p) in the default. L-arginine transport via diffusion (extracellular to periplasm), no gene assigned. Rhea 32143, 32144; MetaNetX MNXR95951.
- L-Arginine + ATP + H2O -> ADP + L-Arginine + H+ + Phosphate in the default. L-arginine transport via ABC system (periplasm) (EC 3.6.3.21), encoded by I6I72_RS01365 [I6I72_01365] or I6I72_RS05980 [I6I72_05980] or gluA [I6I72_12500] or I6I72_RS13280 [I6I72_13280] or (I6I72_RS13285 [I6I72_13285] and I6I72_RS13280 [I6I72_13280]). Rhea 29879, 29880; MetaNetX MNXR95952.
- L-Asparagine + ATP + H2O -> ADP + L-Asparagine + H+ + Phosphate in the default. L-asparagine transport via ABC system, encoded by I6I72_RS12860 [I6I72_12860] or I6I72_RS13285 [I6I72_13285] or I6I72_RS13280 [I6I72_13280]. MetaNetX MNXR96065.
- Arsenite (aso3_c) + Sodium (na1_p) -> Arsenite (aso3_p) + Sodium (na1_c) in the default. Arsenite transporter via sodium antiport (periplasm), encoded by arsB [I6I72_10585]. MetaNetX MNXR96071.
- Arsenite (aso3_e) <-> Arsenite (aso3_p) in the default. Arsenite transport via diffusion (extracellular to periplasm), no gene assigned. MetaNetX MNXR96073.
- Arsenite (aso3_c) <-> Arsenite (aso3_e) in the default. Arsenite transport via diffusion (extracellular to cytoplasm), no gene assigned.
- L-Aspartate + ATP + H2O -> ADP + L-Aspartate + H+ + Phosphate in the default. L-aspartate transport via ABC system (EC 3.6.3.21), encoded by I6I72_RS12860 [I6I72_12860] or I6I72_RS13285 [I6I72_13285] or I6I72_RS13280 [I6I72_13280] or (I6I72_RS13285 [I6I72_13285] and I6I72_RS13280 [I6I72_13280]). Rhea 29039, 29040; MetaNetX MNXR96103.
- L-Aspartate + ATP + H2O -> ADP + L-Aspartate + H+ + Phosphate in the default. L-aspartate transport via ABC system (periplasm) (EC 3.6.3.21), encoded by I6I72_RS12485 [I6I72_12485] or gluA [I6I72_12500] or (I6I72_RS12485 [I6I72_12485] and I6I72_RS12860 [I6I72_12860]) or (I6I72_RS12485 [I6I72_12485] and gluA [I6I72_12500]). Rhea 29039, 29040; MetaNetX MNXR96103.
- L-Aspartate (asp__L_p) + 3 H+ (h_p) -> L-Aspartate (asp__L_c) + 3 H+ (h_c) in the default. L-asparate transport via proton symport (3 H) (periplasm), encoded by I6I72_RS00030 [I6I72_00030] or I6I72_RS00465 [I6I72_00465]. MetaNetX MNXR96105.
- L-Aspartate (asp__L_e) + H+ (h_e) -> L-Aspartate (asp__L_c) + H+ (h_c) in the default. L aspartate reversible transport via proton symport, encoded by I6I72_RS03235 [I6I72_03235]. MetaNetX MNXR96106.
- ATP + H2O + H+ -> ITP + Ammonium in the default. ATP amine hydrolysis (spontaneous) (EC 3.5.4.17, 3.5.4.18), spontaneous (no gene). Rhea 13037, 13038; KEGG R00088; MetaNetX MNXR96130.
- ADP + 4 H+ + Phosphate <-> ATP + H2O + 3 H+ in the default. ATP synthase (four protons for one ATP) (periplasm) (EC 3.6.3.14), encoded by atpB [I6I72_01450] or rho [I6I72_01480]. MetaNetX MNXR96136.
- Beta-Alanine (ala_B_e) + H+ (h_e) -> Beta-Alanine (ala_B_c) + H+ (h_c) in the default. Beta Alanine transport in via proton symport, encoded by I6I72_RS01880 [I6I72_01880]. Rhea 29459, 29460; MetaNetX MNXR96212.
- Beta-Alanine (ala_B_e) <-> Beta-Alanine (ala_B_p) in the default. Beta-alanine transport via diffusion (extracellular to periplasm), no gene assigned. MetaNetX MNXR95682.
- Beta-Alanine (ala_B_p) + H+ (h_p) -> Beta-Alanine (ala_B_c) + H+ (h_c) in the default. Beta-alanine transport in via proton symport (periplasm), encoded by I6I72_RS01880 [I6I72_01880]. Rhea 29459, 29460; MetaNetX MNXR96212.
- (R)-3-Hydroxybutanoate (bhb_p) + H+ (h_p) -> (R)-3-Hydroxybutanoate (bhb_c) + H+ (h_c) in the default. Transport of (r)-3-hydroxybutanoate [extraorganism-cytosol](passive), encoded by I6I72_RS02390 [I6I72_02390]. MetaNetX MNXR96249.
- ATP + (R)-3-Hydroxybutanoate + 2 L-Lysine + 2 NADP+ + 3.5 O2 + Octanoyl-CoA (n-C8:0CoA) + Salicylate + L-Serine -> ADP + Carboxymycobactin T (R=8 carbon, final carbon is carboxyl group) + CO2 + CoA + 5 H2O + 4 H+ + 2 NADPH + Phosphate in the default. MCBTS3, encoded by I6I72_RS09205 [I6I72_09205]. MetaNetX MNXR101410.
- Carboxymycobactin T (R=8 carbon, final carbon is carboxyl group) + Iron (Fe3+) -> Iron(III) chelated carboxymycobactin T (R=8 carbon, final carbon is carboxyl group) + 2 H+ in the default. CMCBTFL, encoded by I6I72_RS01250 [I6I72_01250] and I6I72_RS03240 [I6I72_03240] and I6I72_RS03245 [I6I72_03245]. MetaNetX MNXR96798.
- Iron(III) chelated carboxymycobactin T (R=8 carbon, final carbon is carboxyl group) + 2 H+ -> Carboxymycobactin T (R=8 carbon, final carbon is carboxyl group) + Iron (Fe3+) in the default. CMCBTFU, encoded by I6I72_RS01250 [I6I72_01250] and I6I72_RS03240 [I6I72_03240] and I6I72_RS03245 [I6I72_03245]. MetaNetX MNXR96799.
- Carboxymycobactin T (R=8 carbon, final carbon is carboxyl group) (cmcbtt_c) + H+ (h_p) -> Carboxymycobactin T (R=8 carbon, final carbon is carboxyl group) (cmcbtt_p) + H+ (h_c) in the default. Carboxymycobactin secretion  to periplasm, no gene assigned.
- Carboxymycobactin T (R=8 carbon, final carbon is carboxyl group) (cmcbtt_p) + H+ (h_p) -> Carboxymycobactin T (R=8 carbon, final carbon is carboxyl group) (cmcbtt_e) + H+ (h_c) in the default. Carboxymycobactin secretion  to extracellular, no gene assigned.
- Iron (Fe3+) (fe3_e) <-> Iron (Fe3+) (fe3_c) in the default. Ferric iron uptake, plasma membrane, encoded by I6I72_RS02290 [I6I72_02290] or (I6I72_RS02285 [I6I72_02285] and I6I72_RS13000 [I6I72_13000]). Rhea 34971, 34972; MetaNetX MNXR99522.
- (R)-3-Hydroxybutanoate (bhb_p) <-> (R)-3-Hydroxybutanoate (bhb_c) in the default. R 3 Hydroxy acid transport diffusion C40   periplasm, no gene assigned.
- Bimane (bmn_c) <-> Bimane (bmn_e) in the default. BMNt, no gene assigned. MetaNetX MNXR96313.
- H2O + Adenosine 3',5'-bisphosphate -> AMP + Phosphate in the default. 3',5'-bisphosphate nucleotidase (EC 3.1.3.7, 3.1.3.97), encoded by I6I72_RS02925 [I6I72_02925]. Rhea 10040, 10041; KEGG R00188; MetaNetX MNXR96321.